Organism: Homo sapiens

Regulation collected from pathway and interaction resources:
- AR (Androgen receptor) regulates transcription of [this gene product] [HTRIdb; PMID 20610535]
- Binding partners, no direction known: APTX [HPRD, SPIKE; PMID 16713569]; CTNNA2 [IntAct, Lit-BM-17; PMID 16182284]; PNKP [HuRI, IntAct; PMID 25416956, 32296183]; ZBTB2 [HINT, HuRI, IntAct; PMID 33961781, 32296183]

Intercellular roles and location: intracellular

Target: ZNF639
Identifier: Q9UID6
Protein name: Zinc finger protein 639